MNXR99342: Beta oxidation of long chain fatty acid

Reaction: NADH + acetyl-CoA + FADH2 + C18:4 fatty acyl-coa = (5Z,8Z,11Z,14Z)-eicosatetraenoyl-CoA + FAD + CoA + NAD(+) + H2O
Not balanced or not checked.
Compounds:
- NADH (MNXM10; chebi:57945), C21H27N7O14P2, charge -2, SMILES NC(=O)C1=CN([C@@H]2O[C@H](COP(=O)([O-])OP(=O)([O-])OC[C@H]3O[C@@H](N4C=NC5=C4N=CN=C5N)[C@H](O)[C@@H]3O)[C@@H](O)[C@H]2O)C=CC1
- acetyl-CoA (MNXM1104266; chebi:57288), C23H34N7O17P3S, charge -4, SMILES CC(=O)SCCNC(=O)CCNC(=O)[C@H](O)C(C)(C)COP(=O)([O-])OP(=O)([O-])OC[C@H]1O[C@@H](N2C=NC3=C2N=CN=C3N)[C@H](O)[C@@H]1OP(=O)([O-])[O-]
- FADH2 (MNXM1105762; chebi:58307), C27H33N9O15P2, charge -2, SMILES CC1=CC2=C(C=C1C)N(C[C@H](O)[C@H](O)[C@H](O)COP(=O)([O-])OP(=O)([O-])OC[C@H]1O[C@@H](N3C=NC4=C3N=CN=C4N)[C@H](O)[C@@H]1O)C1=C(N2)C(=O)NC(=O)N1
- C18:4 fatty acyl-coa (MNXM163334; biggM:c184_3Z_6Z_9Z_12Zcoa)
- (5Z,8Z,11Z,14Z)-eicosatetraenoyl-CoA (MNXM1104493; chebi:57368), C41H62N7O17P3S, charge -4, SMILES CCCCC/C=C\C/C=C\C/C=C\C/C=C\CCCC(=O)SCCNC(=O)CCNC(=O)[C@H](O)C(C)(C)COP(=O)([O-])OP(=O)([O-])OC[C@H]1O[C@@H](N2C=NC3=C2N=CN=C3N)[C@H](O)[C@@H]1OP(=O)([O-])[O-]
- FAD (MNXM1364149; chebi:57692), C27H33N9O15P2, charge 0, SMILES CC1=CC2=C(C=C1C)N(C[C@H](O)[C@H](O)[C@H](O)COP(=O)(O)OP(=O)(O)OC[C@H]1O[C@@H](N3C=NC4=C3N=CN=C4N)[C@H](O)[C@@H]1O)C1=NC(=O)NC(=O)C1=N2
- CoA (MNXM727276; chebi:57287), C21H32N7O16P3S, charge -4, SMILES CC(C)(COP(=O)([O-])OP(=O)([O-])OC[C@H]1O[C@@H](N2C=NC3=C2N=CN=C3N)[C@H](O)[C@@H]1OP(=O)([O-])[O-])[C@@H](O)C(=O)NCCC(=O)NCCS
- NAD(+) (MNXM8; chebi:57540), C21H26N7O14P2, charge -1, SMILES NC(=O)C1=CC=C[N+]([C@@H]2O[C@H](COP(=O)([O-])OP(=O)([O-])OC[C@H]3O[C@@H](N4C=NC5=C4N=CN=C5N)[C@H](O)[C@@H]3O)[C@@H](O)[C@H]2O)=C1
- H2O (WATER; mnx:WATER), H2O, charge 0, SMILES [H]O[H]

The same reaction in each source database:
- BiGG FAOXC204_5Z_8Z_11Z_14Zm (Beta oxidation of long chain fatty acid): Acetyl-CoA + Flavin adenine dinucleotide reduced + H+ + Nicotinamide adenine dinucleotide - reduced + C18:4 fatty acyl-coa = Coenzyme A + Flavin adenine dinucleotide oxidized + H2O H2O + Nicotinamide adenine dinucleotide + C20:4-CoA
